Forkhead box protein H1 (gene FOXH1, UniProt O75593, HMDBP14544); also called Forkhead activin signal transducer 1, Forkhead activin signal transducer 2, Fast-1, hFAST-1, Fast-2

Organism: Homo sapiens
Specific function: Transcriptional activator. Recognizes and binds to the DNA sequence 5'-TGT[GT][GT]ATT-3'. Required for induction of the goosecoid (GSC) promoter by TGF-beta or activin signaling. Forms a transcriptionally active complex containing FOXH1/SMAD2/SMAD4 on a site on the GSC promoter called TARE (TGF-beta/activin response element).
Domains: Fork_head (PF00250)

Associated metabolites
TGF-beta

Gene Ontology
Biological process: positive regulation of transcription, DNA-dependent; negative regulation of transcription from RNA polymerase II promoter; positive regulation of transcription from RNA polymerase II promoter; negative regulation of intracellular estrogen receptor signaling pathway; transforming growth factor beta receptor signaling pathway; negative regulation of sequence-specific DNA binding transcription factor activity; aorta morphogenesis; outflow tract morphogenesis; cellular response to cytokine stimulus; heart looping; negative regulation of androgen receptor signaling pathway; ventricular trabecula myocardium morphogenesis; cardiac right ventricle morphogenesis; nodal signaling pathway involved in determination of lateral mesoderm left/right asymmetry; secondary heart field specification; axial mesoderm development; embryonic heart tube anterior/posterior pattern specification
Cellular component: nucleus; nucleoplasm; chromatin; transcription factor complex; activin responsive factor complex
Molecular function: core promoter proximal region sequence-specific DNA binding; sequence-specific DNA binding; sequence-specific DNA binding transcription factor activity; androgen receptor binding; DNA-binding transcription factor activity, RNA polymerase II-specific; DNA-binding transcription activator activity, RNA polymerase II-specific; transcription regulatory region sequence-specific DNA binding; protein domain specific binding; co-SMAD binding; R-SMAD binding; SMAD binding; bHLH transcription factor binding

References
PMID 9702198